Glycolipid biosynthesis in Mycolicibacterium smegmatis (strain ATCC 700084 / mc(2)155) (Mycobacterium smegmatis)

Class: Glycolipid biosynthesis

Member: Acyltransferase PE, gene pE (MSMEG_0412), UniProt Q2M5K2, EC 2.3.1.-
  Location: Cell envelope. Secreted, cell wall
  Function: Acyltransferase involved in the biosynthesis of trehalose polyphleates (TPP) (PubMed:27028886, PubMed:32554804). Catalyzes the transfer of phleic acids onto 2,3-diacyl trehalose (DAT) to form TPP, high-molecular-weight surface-exposed glycolipids consisting of octoacylated trehalose with seven C36:5 and C40:6 polyunsaturated fatty acids (phleic acids) and a C14-C19 fatty acid residue (PubMed:27028886).
  Evidence for the pathway: experimental (PMID:27028886, PMID:32554804)
